Organisms with evidence: Arabidopsis thaliana, Catharanthus roseus, Citrus x paradisi, Rosa hybrid cultivar
Source: PlantCyc 17.0

Reaction steps:
1. myricetin + UDP-α-D-glucose => myricetin 3-O-β-D-glucoside + UDP (EC 2.4.1.91)
   enzyme: myricetin 3-O-glucosyltransferase [Rosa hybrid cultivar], encoded by UF3GT2. Note: A cDNA library derived from young, colored leaves of Rosa hybrid cultivar was employed to identify potential flavonol 3-O-glucosyltransferases using UF3GT fragments from Gentiana as a template. The resulting cDNA was recombinantly expressed in yeast and studied with regard to molecular function and biochemical properties. The recombinant flavonol 3-O-glucosyltransferase (UF3GT2) demonstrated a strict substrate affinity towards flavonol aglycones such as quercetin (100% relative activity), myricetin (43%) and kaempferol (42%) and did not glucosylate anthocyanins. The formed 3-O-glucosides, i.e. quercetin-3-glucoside, kaempferol-3-glucoside and myricetin 3-O-glucoside have been found in various rose cultivars. UF3GT2 transcripts were found especially at stage 3 of flower development (sepals open and petals are pink) and were co-expressed along with flavonol synthase indicating their involvement in flower pigmentation processes. Phylogenetic analysis also pointed towards an early gene duplication from UF3GT1 (anthocyanidin 3-O-glucosyltransferase; Rosa hybrid cultivar) before speciation.
   enzyme: myricetin 3-O-glucosyltransferase [Citrus x paradisi], encoded by F3OGT; inhibited by diacetyl, Fe2+, 5,5'-dithio-bis-2-nitrobenzoate, UDP (allosteric), tetranitromethane, Zn2+, 2,4-dinitrobenzenesulfonyl chloride, diethylpyrocarbonate, N-bromosuccinimide, 1-fluoro-2,4-dinitrobenzene, Cu2+; evidence: PMID 19733370. Note: A flavonol glucosyltransferase in Citrus paradise was identified and cloned using primers of a homologue glucosyltransferase from Citrus sinensis. The cDNA was expressed in Escherichia coli and shown to encode a flavonol 3-O-glucosyltransferase (F3OGT) with affinity towards the flavonol aglycones quercetin, kaempferol and myricetin catalyzing the formation of the corresponding 3-O-glucosides, i.e. quercetin-3-glucoside, kaempferol-3-glucoside and myricetin 3-O-glucoside. All other tested substrates, i.e. flavanone, dihydroflavonols, flavone, isoflavone and anthocyanidine were not accepted. The flavonol 3-O-glucosyltransferase regiospecifically glucosylated the flavonol 3-O position of ring C but was shown to depend in enzyme activity on the hydroxylation pattern of the B-ring. O-methylated flavonols (B-ring) were not accepted at all and the hydroxyl 3',4'-position (quercetin) was favored over both 4' (kaempferol) and 3',4',5'-position (myricetin). Quercetin was preferred under non-limiting substrate conditions whereas the enzyme exhibited the highest enzyme efficiency (Kcat/Km) towards kaempferol indicating a more efficient substrate binding at the active site than the other tested flavonols. Using inhibitors which are known to modify certain amino acids the importance of cysteine, histidine, arginine, tryptophan, and tyrosine residues for enzymatic activity was emphasized.
   enzyme: myricetin 3-O-glucosyltransferase [Arabidopsis thaliana], encoded by UGT78D1 (AT1G30530); evidence: PMID 12900416. Note: Using a functional genomics approach to identify candidate genes in mutant lines of Arabidopsis lacking the commonly found flavonol-3-O-rhamnoside-7-O-rhamnosides, the cDNA encoding UDP-rhamnose:flavonol-3-O-rhamnosyltransferase (UGT78D1) was isolated from Arabidopsis thaliana. Its molecular function of attaching a rhamnosyl residue to the 3-O-position of the flavonols kaempferol and quercetin was confirmed by expressing and characterizing the recombinant protein in E. coli. The glycosylation pattern obtained from UGT78D1 mutants and the preference of the 7-O-glucosyltransferase (UGT73C6) for glycosides rather than flavonol aglycons indicates that the 3-O-rhamnosylation is the first step in forming the predominant flavonol diglycosides (flavonol 3-O-rhamnoside-7-O-rhamnoside, flavonol 3-O-rhamnoside-7-O-glucoside) present in Arabidopsis.
2. myricetin 3-O-β-D-glucoside + UDP-α-D-glucose => myricetin 3-O-gentiobioside + UDP + H+ (EC 2.4.1)
   enzyme: myricetin-3-O-glucoside 1,6-glucosyltransferase [Catharanthus roseus], gene not recorded (protein curcumin glucoside 1,6-glucosyltransferase); activated by (-)-methyl jasmonate; evidence: PMID 17940060. Note: A UDP-α-D-glucose dependent curcumin glucoside 1,6-glucosyltransferase (UCGGT) was identified, purified and catalytically characterized from methyl jasmonate treated cultured cells of Catharanthus roseus. The UCGGT transferred β-D-glucose with strict regioselectivity (1->6) to various flavonoid glucosides, hence biosynthesizing the respective gentioside derivatives. When curcumin monoglucoside was provided as substrate UCGGT was able to catalyze the in vitro formation of curcumin 4'-O-β-D-gentiobioside. In the case of curcumin diglucoside as substrate UCGGT catalyzed the sequential, regioselective 1->6 addition of β-D-glucose to the 4'-positioned glucose (A-ring) and the 4"-positioned glucose (B-ring) forming curcumin 4'-O-β-D-gentiobiosyl 4''-O-β-D-glucoside and curcumin 4',4''-O-β-D-digentiobioside, respectively. In addition, UCGGT catalyzed the corresponding gentiobioside formation of flavonol and flavone glucosides. The preferred activated sugar donor for the curcumin glucoside 1,6-glucosyltransferase was UDP-α-D-glucose but the enzyme also exhibited a relative activity of 26% towards UDP-α-D-galactose.
   enzyme: myricetin-3-O-glucoside 1,6-glucosyltransferase [Catharanthus roseus], encoded by UGT3; activated by (-)-methyl jasmonate; evidence: PMID 19561332. Note: The cDNA encoding a flavonoid glucoside 1,6-glucosyltransferase was identified from a cDNA library of methyl jasmonate induced Catharanthus roseus cultured cells. The cDNA was expressed in Escherichia coli, purified and characterized with regard to molecular function and catalytic properties. The flavonoid glucoside 1,6-glucosyltransferase (UGT3) was able to catalyze the sequential sugar chain elongation of quercetin-3-glucoside to yield, over time, quercetin-3-gentiobioside, quercetin-3-gentiotrioside and quercetin-3-gentiotetraside. UGT3 only exhibited activity with β-D-glucose and catalyzed the 1,6-addition of β-D-glucose to another β-D-glucose molecule, hence forming gentiosides of varying length. The enzyme did not work on aglycones but accepted a broader spectrum of glucosylated phenolics including flavonole, flavone, isoflavone, polyketide and lignans. It appears that with regard to turnover efficiency (Kcat) the number of hydroxyl groups on ring B influences the enzyme activity. The glucosidic conversion of flavonoids with single 4'-OH groups on the B-ring was more efficient than with flavonoids possessing multiple hydroxyl groups. These results indicate that UGT3 recognizes both aglycone and glycone structure of potential substrates. A homology-based model structure of UGT3 docked with quercetin-3-glucoside and β-D-glucose indicated the importance of His125 and Asn206 for providing a wide enough pocket for the flavonoid glucosides to bind. His125 was also involved in the acceptor stabilization in the active center. UGT3 transcripts were only detected in leaves of Catharanthus roseus. The in vivo function of UGT3 as flavonoid glucosyltransferase remains to be shown as flavonoid gentiosides have not yet been reported from Catharanthus indicating another or additional function of the glucosyltransferase in xenobitics detoxification.

Genes (4): UF3GT2, F3OGT, UGT78D1, UGT3

Pathway name: myricetin gentiobioside biosynthesis

Identifier: PWY-7140
Pathway class: Flavonol Biosynthesis
Linked pathways: myricetin -> syringetin biosynthesis
Expected taxonomic range: Magnoliopsida
References: PMID 10973093, 22279376, 22961751, 22995388, 22195992, 17587669, 19733370, 19561332, 17940060, 16137727, 22485167

Summary:
Myricetin and its glycosides belong to the subclass of flavonols, which constitute one of the largest groups within the flavonoids and stand out because of the magnitude of modifications on the flavonol core [PMID 17587669] [PMID 16137727]. Glucosylation is an important and regular modification reaction in plant metabolism. The attachment of sugar molecules enables several strategies; it is protective, stabilizing and adds properties such as solubility for transport of molecules tolerance [PMID 10973093]. Flavonols inclusive myricetin and its glucosides are wide spread in the plant kingdom (e.g. [PMID 22279376]) and have a variety of useful pharmacological properties. Myricetin prevents aggregation of amyloids which cause Alzheimer's disease [PMID 22961751] [PMID 22995388] and show antiviral, antibacterial, antiprotozoal, hypoglycemic, anticancer and diuretic activity [PMID 22279376] [PMID 22195992]. Flavonol glucosides, inclusive myricetin glucosides, are involved in flower coloration [PMID 22485167], hence playing a part in developmental processes in plants. Myricetin 3-O-glucosyltransferases [PMID 19733370] and myricetin 3-O-glucoside 1,6-glucosyltransferases [PMID 19561332] [PMID 17940060] are the enzymes catalyzing the formation of myricetin 3-O-gentiobioside via myricetin 3-O-glucoside. Although the glucosyltransferases serve a broader spectrum of flavonoids and phenolics (for example see quercetin gentiotetraside biosynthesis, kaempferol gentiobioside biosynthesis) the observed strict regiospecificity of the glucosyltransferases towards their potential substrates emphasizes a strong preference of flavonoles over other flavonoids or phenolics. The occurrence and physiological role of the various flavonol gentiobiosides remains to be shown.
